MNXR206358: reaction in the MetaNetX namespace

Reaction: phloretate (MNXM4778) [side 1] = phloretate (MNXM4778) [side 2]
Mass and charge balanced. Transport between compartments.
Compounds:
- phloretate (MNXM4778; chebi:16331), C9H9O3, charge -1, SMILES O=C([O-])CCC1=CC=C(O)C=C1

The same reaction in each source database:
- VMH PHPPAte: p-hydroxyphenylpropionic acid [cytosol] => p-hydroxyphenylpropionic acid [extracellular]
- VMH PHPPAtepp: p-hydroxyphenylpropionic acid [cytosol] => p-hydroxyphenylpropionic acid [periplasm]
- VMH PHPPAtex: p-hydroxyphenylpropionic acid [extracellular] => p-hydroxyphenylpropionic acid [periplasm]
